ADP-L-glycero-beta-D-manno-heptose biosynthesis in Aeromonas salmonicida (strain A449)

Class: Nucleotide-sugar biosynthesis

Sub-pathway: ADP-L-glycero-beta-D-manno-heptose from D-glycero-beta-D-manno-heptose 7-phosphate
Step 1 of 4: Bifunctional protein HldE, gene hldE (ASA_0522), UniProt A4SIG6, EC 2.7.1.167, 2.7.7.70
  D-glycero-beta-D-manno-heptose 7-phosphate + ATP = D-glycero-beta-D-manno-heptose 1,7-bisphosphate + ADP + H(+) [RHEA:27473]
  D-glycero-beta-D-manno-heptose 1-phosphate + ATP + H(+) = ADP-D-glycero-beta-D-manno-heptose + diphosphate [RHEA:27465]
  Evidence for the pathway: by sequence model
Step 3 of 4: Bifunctional protein HldE, gene hldE (ASA_0522), UniProt A4SIG6, EC 2.7.1.167, 2.7.7.70
  D-glycero-beta-D-manno-heptose 7-phosphate + ATP = D-glycero-beta-D-manno-heptose 1,7-bisphosphate + ADP + H(+) [RHEA:27473]
  D-glycero-beta-D-manno-heptose 1-phosphate + ATP + H(+) = ADP-D-glycero-beta-D-manno-heptose + diphosphate [RHEA:27465]
  Function: Catalyzes the phosphorylation of D-glycero-D-manno-heptose 7-phosphate at the C-1 position to selectively form D-glycero-beta-D-manno-heptose-1,7-bisphosphate.
  Function: Catalyzes the ADP transfer from ATP to D-glycero-beta-D-manno-heptose 1-phosphate, yielding ADP-D-glycero-beta-D-manno-heptose.
  Evidence for the pathway: by sequence model
Step 4 of 4: ADP-L-glycero-D-manno-heptose-6-epimerase, gene hldD (ASA_0093), UniProt A4SHC0, EC 5.1.3.20
  ADP-D-glycero-beta-D-manno-heptose = ADP-L-glycero-beta-D-manno-heptose [RHEA:17577]
  Cofactors: NADP(+)
  Evidence for the pathway: by sequence model
